Compound: (-)-Sedamine
KEGG compound C10171

[Properties]
  Formula: C14H21NO
  Exact mass: 219.1623
  Mol weight: 219.32

[Reactions]
  Piperideine + trans-Cinnamate <=> (-)-Sedamine (R08422)

[Pathways]
  Tropane, piperidine and pyridine alkaloid biosynthesis (map00960)
  Biosynthesis of alkaloids derived from ornithine, lysine and nicotinic acid (map01064)

[Classification]
  Phytochemical compounds > Alkaloids > Alkaloids derived from lysine > Piperidine alkaloids
  Secondary metabolites in pathway maps [br08011.html] > Biosynthetic pathways and modules of secondary metabolites

[Cross-references]
  CAS: 497-88-1
  PubChem: 12357
  ChEBI: 116
  KNApSAcK: C00002072
  J-GLOBAL: J15.188B
